Organism: Danio rerio
EC: 2.3.2.33
Specific function: Atypical E3 ubiquitin-protein ligase which specifically mediates ubiquitination of threonine and serine residues on target proteins, instead of ubiquitinating lysine residues (By similarity). Shows esterification activity towards both threonine and serine, with a preference for threonine, and acts via two essential catalytic cysteine residues that relay ubiquitin to its substrate via thioester intermediates (By similarity). Interacts with the E2 enzymes UBE2D1, UBE2D3, UBE2E1 and UBE2L3 (By similarity). Plays a key role in neural development, probably by mediating ubiquitination of threonine residues on target proteins (By similarity). Involved in different processes such as regulation of neurite outgrowth, synaptic growth, synaptogenesis and axon degeneration (By similarity). Required in the visual system for correct fasciculation, targeting and mapping of retinal axons (PubMed:15590740). Acts as a regulator of pteridine synthesis (PubMed:15617681). May play a role in the regulation of the circadian clock gene expression (By similarity).
Domains: RCC1 (PF00415), Filamin (PF00630), PHR (PF08005), SH3_3 (PF08239), zf-RING_2 (PF13639)

Pathways:
protein ubiquitination

Associated metabolites:
Pteridine

Gene Ontology:
Biological process: developmental pigmentation; neuromuscular process; habenula development; retinal ganglion cell axon guidance; axon choice point recognition; axon extension involved in regeneration; central nervous system projection neuron axonogenesis; regulation of axon guidance; regulation of pteridine metabolic process; axon guidance; circadian regulation of gene expression
Cellular component: axon; cytoskeleton; nucleus; cytoplasm
Molecular function: guanyl-nucleotide exchange factor activity; metal ion binding; ubiquitin protein ligase activity; small GTPase binding; ubiquitin-protein ligase activity

References:
PMID 23594743, PMID 15590740, PMID 20143133, PMID 15617681

Protein: E3 ubiquitin-protein ligase MYCBP2 (gene MYCBP2, UniProt F1RD40, HMDBP14139); also called Myc-binding protein 2, Protein Esrom